MNXR129616: phospholipase A2

Reaction: (5Z,8Z,11Z,14Z)-eicosatetraenoate + H(+) + 1-octadecanoyl-sn-glycero-3-phosphocholine = 1-octadecanoyl-2-(5Z,8Z,11Z,14Z-eicosatetraenoyl)-sn-glycero-3-phosphocholine + H2O
Mass and charge balanced.
EC numbers: 3.1.1.4 (phospholipase A2)

The same reaction in each source database:
- MetaCyc RXN-23566: PC(18:0/20:4) + H2O => 1-stearoyl-sn-glycero-3-phosphocholine + arachidonate + H+
- Rhea 40519: 1-octadecanoyl-2-(5Z,8Z,11Z,14Z-eicosatetraenoyl)-sn-glycero-3-phosphocholine + H2O = 1-octadecanoyl-sn-glycero-3-phosphocholine + (5Z,8Z,11Z,14Z)-eicosatetraenoate + H(+)
- SABIO-RK 10325: H2O + 1-Stearoyl-2-arachidonoyl-sn-glycero-3-phosphocholine = Arachidonate + Stearoyllysophosphatidylcholine
